Burkitt lymphoma
KEGG disease H00008
Category: Cancer

Burkitt lymphoma (BL) is a highly aggressive mature B-cell non-Hodgkin's lymphoma consisting of endemic, sporadic, and immunodeficiency-associated variants. Endemic BL (eBL) affects children and young adults in Africa and some other geographical areas and carries Epstein-Barr virus (EBV) in more than 95% of cases. In contrast, sporadic BL (sBL) among adolescents in Europe and North America are mostly EBV-negative. A third type of BL is associated with HIV-infection in adults. All of these subtypes possess chromosomal rearrangements of the c-myc oncogene, the genetic hallmark of BL that contributes to lymphomagenesis through alterations in cell cycle regulation, cellular differentiation, apoptosis, cellular adhesion, and metabolism. Many BL carry point mutation in the p53 tumor suppressor gene or other defects in the p14ARF-MDM2-p53 pathway, and inactivation of the p16INK4a gene by promoter methylation or homozygous deletion. This indicates that disruption of both the pRb and p53 tumor suppressor pathways is critical for BL development.

Genes
* MYC-IgH (translocation) (MYC proto-oncogene, bHLH transcription factor)
* p53 (mutation) (tumor protein p53)
* p16/INK4A (promoter methylation) (cyclin dependent kinase inhibitor 2A)

Pathogens
* Human herpesvirus 4 (Epstein-Barr virus)
* Human immunodeficiency virus 1 (HIV-1)

Pathways
* Epstein-Barr virus infection (hsa05169)

Networks
* Epstein-Barr virus (EBV) (nt06165)
* TNF signaling (nt06516)
* TLR signaling (nt06517)
* JAK-STAT signaling (nt06518)
* RLR signaling (nt06519)
* Apoptosis (nt06524)
* TCR/BCR signaling (nt06537)

Drugs
* Cyclophosphamide
* Pemigatinib (FGFR1 rearrangement)
* Epcoritamab

Parent group
* Non-Hodgkin lymphoma
* Primary central nervous system lymphoma

Classification
* Human diseases in ICD-11 classification > 02 Neoplasms > Neoplasms of haematopoietic or lymphoid tissues > Mature B-cell neoplasms > 2A85  Other specified mature B-cell neoplasms or lymphoma
* Pathway-based classification of diseases > Signal transduction > nt06518  JAK-STAT signaling
* Pathway-based classification of diseases > Signal transduction > nt06516  TNF signaling
* Pathway-based classification of diseases > Cellular process > nt06524  Apoptosis
* Pathway-based classification of diseases > Immune system > nt06517  TLR signaling
* Pathway-based classification of diseases > Immune system > nt06519  RLR signaling
* Pathway-based classification of diseases > Immune system > nt06537  TCR/BCR signaling
* Tumor markers [br08442.html]

Cross-references
* ICD-11: 2A85.6
* MeSH: D002051
* OMIM: 113970

References
* Lindstrom MS and Wiman KG. Role of genetic and epigenetic changes in Burkitt lymphoma. Semin Cancer Biol 12:381-7 (2002) doi:10.1016/S1044-579X(02)00058-5
* Kuppers R. Mechanisms of B-cell lymphoma pathogenesis. Nat Rev Cancer 5:251-62 (2005) doi:10.1038/nrc1589
* Patel P et al. Azathioprine induced hodgkin lymphoma: a case report and review of literature. Am J Clin Oncol 28:427-8 (2005) doi:10.1097/01.coc.0000168670.28659.8d
* Schottenfeld D and Beebe-Dimmer JL. Advances in cancer epidemiology: understanding causal mechanisms and the evidence for implementing interventions. Annu Rev Public Health 26:37-60 (2005) doi:10.1146/annurev.publhealth.26.021304.144402
* Luch A. Nature and nurture - lessons from chemical carcinogenesis. Nat Rev Cancer 5:113-25 (2005) doi:10.1038/nrc1546
* Kolman A et al. Genotoxic effects of ethylene oxide, propylene oxide and epichlorohydrin in humans: update review (1990-2001). Mutat Res 512:173-94 (2002) doi:10.1016/S1383-5742(02)00067-4
* Abnet CC. Carcinogenic food contaminants. Cancer Invest 25:189-96 (2007) doi:10.1080/07357900701208733
